RHEA:80983: (S,S)-drim-8-en-11-yl diphosphate + H2O = (S,S)-drim-8-en-11-yl phosphate + phosphate + H(+)

Left side:
- (S,S)-drim-8-en-11-yl diphosphate [(S,S)-drim-8-en-11-yl diphosphate(3−)]: CHEBI:231796; formula C15H25O7P2, charge -3; SMILES CC1=C(COP(=O)([O-])OP(=O)([O-])[O-])[C@@]2(C)CCCC(C)(C)[C@@H]2CC1
- H2O [water]: CHEBI:15377; formula H2O, charge 0; SMILES O
Right side:
- (S,S)-drim-8-en-11-yl phosphate [(S,S)-drim-8-en-11-yl phosphate(2−)]: CHEBI:149666; formula C15H25O4P, charge -2; SMILES CC1=C(COP(=O)([O-])[O-])[C@@]2(C)CCCC(C)(C)[C@@H]2CC1
- phosphate [hydrogenphosphate]: CHEBI:43474; formula HO4P, charge -2; SMILES O=P([O-])([O-])O
- H(+) [hydron]: CHEBI:15378; formula H, charge 1; SMILES [H+]
Reaction SMILES (left to right): [H][C@@]12CCC(C)=C(COP(=O)([O-])OP(=O)([O-])[O-])[C@@]1(C)CCCC2(C)C.[H]O[H]>>[H][C@@]12CCC(C)=C(COP(=O)([O-])[O-])[C@@]1(C)CCCC2(C)C.O=P([O-])([O-])O.[H+]
Status: approved, chemically balanced.

Enzymes curated in Swiss-Prot (1 proteins, 1 organisms):
- Aspergillus oryzae (strain ATCC 42149 / RIB 40) (Yellow koji mold): astI, Sesquiterpene phosphatase astI (Q2UEL0; physiological direction left-to-right; experimental; PMID:27628599)

Literature: PMID:27628599
